A KEGG ortholog group

Reactions catalysed:
S-Adenosyl-L-methionine + Protein-L-arginine <=> S-Adenosyl-L-homocysteine + Protein N(omega)-methyl-L-arginine (R11216)
S-Adenosyl-L-methionine + Protein N(omega)-methyl-L-arginine <=> S-Adenosyl-L-homocysteine + Protein N(omega),N(omega)-dimethyl-L-arginine (R11217)
2 S-Adenosyl-L-methionine + Protein-L-arginine <=> 2 S-Adenosyl-L-homocysteine + Protein N(omega),N(omega)-dimethyl-L-arginine (R11219)

Functional classification:
KEGG Orthology (KO) > Brite Hierarchies > Protein families: genetic information processing > Chromosome and associated proteins
Enzymes > 2. Transferases > 2.1  Transferring one-carbon groups > 2.1.1  Methyltransferases > 2.1.1.319  this ortholog
Chromosome and associated proteins > Eukaryotic type > Histone modification proteins > HMTs (histone methyltransferases) > PRMTs (protein arginine metyltransferases)

This ortholog is type I protein arginine methyltransferase.
KEGG ortholog K11436
Symbol: PRMT3
EC: 2.1.1.319

Genes in model organisms:
Homo sapiens (human): PRMT3
Mus musculus (house mouse): Prmt3
Drosophila melanogaster (fruit fly): Art3
Arabidopsis thaliana (thale cress): PRMT3
Rattus norvegicus (rat): Prmt3
Danio rerio (zebrafish): prmt3
Schizosaccharomyces pombe (fission yeast): rmt3
Oryza sativa japonica (Japanese rice): PRMT3

Cross-references:
GO: 0016274

References:
Bachand F et al. Autoregulation of ribosome biosynthesis by a translational response in fission yeast. Mol Cell Biol 26:1731-42 (2006) doi:10.1128/MCB.26.5.1731-1742.2006
Bachand F and Silver PA. PRMT3 is a ribosomal protein methyltransferase that affects the cellular levels of ribosomal subunits. EMBO J 23:2641-50 (2004) doi:10.1038/sj.emboj.7600265
Verma M et al. PRMT3 interacts with ALDH1A1 and regulates gene-expression by inhibiting retinoic acid signaling. Commun Biol 4:109 (2021) doi:10.1038/s42003-020-01644-3
